Bloc1s5 (MGI:MGI:2178598)
Organism: Mus musculus
Type: Gene Ontology causal activity model

Annotated activities:
- Bloc1s5 acts causally upstream of or within developmental pigmentation [mutant phenotype: PMID 11912185]
- Bloc1s5 acts causally upstream of or within vesicle-mediated transport [mutant phenotype: PMID 11912185]
- Bloc1s5 acts causally upstream of or within otolith morphogenesis [mutant phenotype: PMID 5367369]